NCL: pathway-derived functional interactions
Reactome functional interaction network. Organism: Homo sapiens.

NCL acts on [activation] BMS1, DCAF13, DDX47, DDX49, DDX52, DHX37, EMG1, FBL, FCF1, IMP3, IMP4, KRR1, MPHOSPH10, NOC4L, NOP14, NOP56, NOP58, PDCD11, PWP2, RCL1, RPS14, RPS2, RPS6, RPS7, RPS9, RRP9, SNU13, TBL3, UTP11, UTP14A, UTP20, UTP25, UTP3, UTP6, WDR3, WDR36, WDR46, XRN2.
NCL is acted on by [activation] AURKB, FURIN.
NCL is functionally linked, without direction, to [same complex, shared input] CX3CR1, DKC1, HSP90AA1, ITGAV, ITGB3, PLAU, PLAUR, PTGES3, TERT, VTN.
NCL is functionally linked, without direction, to [same complex] NPM1, NSUN2.
NCL is functionally linked, without direction, to [same reaction] HEATR1, MTREX, NOL11, NOL6, RRP36, RRP7A, UTP15, UTP18, UTP4, WDR43, WDR75.